A biochemical reaction

## Equation
(-)-Perillyl alcohol + NAD+ <=> Perillyl aldehyde + NADH + H+

## Compounds
- NAD+ (C00003, C21H28N7O14P2)
- NADH (C00004, C21H29N7O14P2)
- H+ (C00080, H)
- (-)-Perillyl alcohol (C02452, C10H16O)
- Perillyl aldehyde (C02576, C10H14O)

## Substrate-product pairs
- NAD+ / NADH (RC00001)
- (-)-Perillyl alcohol / Perillyl aldehyde (RC01033)

## Pathways
- Limonene degradation (map00903)

Name of this reaction: perillyl-alcohol:NAD+ oxidoreductase
KEGG reaction R03945

## Enzymes
- perillyl-alcohol dehydrogenase (EC 1.1.1.144)

## Orthologs
- limonene hydroxylase (K14732)

## Cross-references
- RHEA: 10667
